# Purine regulon

Organism: Bacillus subtilis subsp. subtilis str. 168
Source: RegPrecise 3
Regulator type: RNA regulatory element
Size: 17 genes in 5 operons
Method: comparative genomics reconstruction; positions are relative to the first gene's start codon

Regulated operons:
Operon pbuG
  Element: GAAATCAAATAAGAT... at -236 (score 85)
  pbuG (BSU06370): Hypoxanthine/guanine permease PbuG
Operon purE-purK-purB-purC-purS-purQ-purL-purF-purM-purN-purH-purD
  Element: ATGAAATCAAAACAC... at -242 (score 85.7)
  purE (BSU06420): Phosphoribosylaminoimidazole carboxylase catalytic subunit (EC 4.1.1.21)
  purK (BSU06430): Phosphoribosylaminoimidazole carboxylase ATPase subunit (EC 4.1.1.21)
  purB (BSU06440): Adenylosuccinate lyase (EC 4.3.2.2)
  purC (BSU06450): Phosphoribosylaminoimidazole-succinocarboxamide synthase (EC 6.3.2.6)
  purS (BSU06460): Phosphoribosylformylglycinamidine synthase, PurS subunit (EC 6.3.5.3)
  purQ (BSU06470): Phosphoribosylformylglycinamidine synthase, glutamine amidotransferase subunit (EC 6.3.5.3)
  purL (BSU06480): Phosphoribosylformylglycinamidine synthase, synthetase subunit (EC 6.3.5.3)
  purF (BSU06490): Amidophosphoribosyltransferase (EC 2.4.2.14)
  purM (BSU06500): Phosphoribosylformylglycinamidine cyclo-ligase (EC 6.3.3.1)
  purN (BSU06510): Phosphoribosylglycinamide formyltransferase (EC 2.1.2.2)
  purH (BSU06520): IMP cyclohydrolase (EC 3.5.4.10) / Phosphoribosylaminoimidazolecarboxamide formyltransferase (EC 2.1.2.3)
  purD (BSU06530): Phosphoribosylamine--glycine ligase (EC 6.3.4.13)
Operon pbuE
  Element: CAATTAAATAGCTAT... at -156 (score 65.2)
  pbuE (BSU05800): Purine base efflux pump
Operon nupG
  Element: ATCTTAGAAAAAGAC... at -228 (score 73.7)
  nupG (BSU39020): Nucleoside permease NupG
Operon xpt-pbuX
  Element: ATTACAATATAATAG... at -190 (score 82.2)
  xpt (BSU22070): Xanthine phosphoribosyltransferase (EC 2.4.2.22)
  pbuX (BSU22060): Xanthine permease

Biological process: Purine metabolism
Effector: Adenine; Guanine
Regulator family: RF00167
Regulog: Purine - Bacillales
